3,3'-diiodo-L-thyronine + 3'-phosphoadenylyl sulfate = 3,3'-diiodo-L-thyronine sulfate + adenosine 3',5'-bisphosphate + H(+)
Rhea reaction RHEA:67892

Left side:
- 3,3'-diiodo-L-thyronine [3,3'-diiodo-L-thyronine zwitterion]: CHEBI:176514; formula C15H13I2NO4, charge 0; SMILES [NH3+][C@@H](Cc1ccc(Oc2ccc(O)c(I)c2)c(I)c1)C(=O)[O-]
- 3'-phosphoadenylyl sulfate [3'-phosphonato-5'-adenylyl sulfate(4−)]: CHEBI:58339; formula C10H11N5O13P2S, charge -4; SMILES Nc1ncnc2c1ncn2[C@@H]1O[C@H](COP(=O)([O-])OS(=O)(=O)[O-])[C@@H](OP(=O)([O-])[O-])[C@H]1O
Right side:
- 3,3'-diiodo-L-thyronine sulfate [3,3'-diiodo-L-thyronine sulfate(1−)]: CHEBI:176515; formula C15H12I2NO7S, charge -1; SMILES [NH3+][C@@H](Cc1ccc(Oc2ccc(OS(=O)(=O)[O-])c(I)c2)c(I)c1)C(=O)[O-]
- adenosine 3',5'-bisphosphate [adenosine 3',5'-bismonophosphate(4−)]: CHEBI:58343; formula C10H11N5O10P2, charge -4; SMILES Nc1ncnc2c1ncn2[C@@H]1O[C@H](COP(=O)([O-])[O-])[C@@H](OP(=O)([O-])[O-])[C@H]1O
- H(+) [hydron]: CHEBI:15378; formula H, charge 1; SMILES [H+]
Reaction SMILES (left to right): [NH3+][C@@H](CC1=CC=C(OC2=CC(I)=C(O)C=C2)C(I)=C1)C(=O)[O-].NC1=NC=NC2=C1N=CN2[C@@H]1O[C@H](COP(=O)([O-])OS(=O)(=O)[O-])[C@@H](OP(=O)([O-])[O-])[C@H]1O>>[NH3+][C@@H](CC1=CC=C(OC2=CC(I)=C(OS(=O)(=O)[O-])C=C2)C(I)=C1)C(=O)[O-].NC1=NC=NC2=C1N=CN2[C@@H]1O[C@H](COP(=O)([O-])[O-])[C@@H](OP(=O)([O-])[O-])[C@H]1O.[H+]
Status: approved, chemically balanced.
Gene Ontology function: GO:0004062 aryl sulfotransferase activity
Specific form of: a phenol + 3'-phosphoadenylyl sulfate = an aryl sulfate + adenosine 3',5'-bisphosphate + H(+) (RHEA:12164)

Enzymes curated in Swiss-Prot (14 proteins, 7 organisms):
- Canis lupus familiaris (Dog) (Canis familiaris): SULT1A1, Sulfotransferase 1A1 (Q29476; physiological direction left-to-right; by similarity); SULT1B1, Sulfotransferase 1B1 (Q95JD5; physiological direction left-to-right; experimental; PMID:11368519)
- Gallus gallus (Chicken): SULT1B1, Sulfotransferase 1B1 (Q8JG30; physiological direction left-to-right; experimental; PMID:15234270)
- Homo sapiens (Human): SULT1B1, Sulfotransferase 1B1 (O43704; physiological direction left-to-right; experimental; PMID:9463486); SULT1A3, Sulfotransferase 1A3 (P0DMM9; physiological direction left-to-right; experimental; PMID:10199779); SULT1A4, Sulfotransferase 1A4 (P0DMN0; physiological direction left-to-right; experimental; PMID:10199779); SULT1A1, Sulfotransferase 1A1 (P50225; physiological direction left-to-right; experimental; PMID:10199779)
- Rattus norvegicus (Rat): Sult1a1, Sulfotransferase 1A1 (P17988; physiological direction left-to-right; by similarity); Sult1b1, Sulfotransferase 1B1 (P52847; physiological direction left-to-right; experimental; PMID:12773305)
- Bos taurus (Bovine): SULT1A1, Sulfotransferase 1A1 (P50227; physiological direction left-to-right; by similarity); SULT1B1, Sulfotransferase 1B1 (Q3T0Y3; physiological direction left-to-right; by similarity)
- Macaca fascicularis (Crab-eating macaque) (Cynomolgus monkey): SULT1A1, Sulfotransferase 1A1 (P52846; physiological direction left-to-right; by similarity)
- Mus musculus (Mouse): Sult1a1, Sulfotransferase 1A1 (P52840; physiological direction left-to-right; by similarity); Sult1b1, Sulfotransferase 1B1 (Q9QWG7; physiological direction left-to-right; by similarity)

Literature: PMID:11739018, PMID:9463486, PMID:9566752
